RHEA:12352: L-gulono-1,4-lactone + O2 = L-xylo-hex-3-ulonolactone + H2O2

Left side:
- L-gulono-1,4-lactone: CHEBI:17587; formula C6H10O6, charge 0; SMILES O=C1O[C@H]([C@@H](O)CO)[C@H](O)[C@@H]1O
- O2 [dioxygen]: CHEBI:15379; formula O2, charge 0; SMILES O=O
Right side:
- L-xylo-hex-3-ulonolactone: CHEBI:28745; formula C6H8O6, charge 0; SMILES O=C1O[C@H]([C@@H](O)CO)C(=O)[C@@H]1O
- H2O2 [hydrogen peroxide]: CHEBI:16240; formula H2O2, charge 0; SMILES OO
Reaction SMILES (left to right): [H][C@]1([C@@H](O)CO)OC(=O)[C@@H](O)[C@H]1O.O=O>>[H][C@]1([C@@H](O)CO)OC(=O)[C@@H](O)C1=O.[H]OO[H]
Status: approved, chemically balanced.
Cross-references: MetaCyc L-GULONOLACTONE-OXIDASE-RXN; KEGG R03184
Comment: RHEA:12352 part of RHEA:32363.

Literature: PMID:7138847, PMID:14962674, PMID:20622436, PMID:8175804
